Drug: Alniditan dihydrochloride (USAN)
KEGG drug D02826

[Properties]
* Formula: C17H26N4O. 2HCl
* Exact mass: 374.1640
* Mol weight: 375.33

[Efficacy]
* Antimigraine, Serotonin receptor agonist

[Targets]
* HTR1B
* HTR1D

[Pathways of the targets]
* Neuroactive ligand-receptor interaction (hsa04080)
* Serotonergic synapse (hsa04726)

[Class]
* Analgesic
* DG01484  5-HT1B-receptor agonist
* DG01518  5-HT1B/1D-receptor agonist

[Classification]
* Drug groups > Analgesic > DG01484  5-HT1B-receptor agonist
* Drug groups > Analgesic > DG01518  5-HT1B/1D-receptor agonist
* Target-based classification of drugs > G Protein-coupled receptors > Rhodopsin family > Serotonin > HTR1B
* Target-based classification of drugs > G Protein-coupled receptors > Rhodopsin family > Serotonin > HTR1D

[Cross-references]
* CAS: 155428-00-5
* PubChem: 17396983
* LigandBox: D02826
